# Mknk1 (MAP kinase-interacting serine/threonine kinase 1)

Organism: Mus musculus
Source: PhosphoSitePlus regulatory sites

Modified sites with a known effect (5):
- S203 phosphorylation: SGVKLNNsCTPITTP | domain Pkinase | function: enzymatic activity, induced | PMID 16162500
- T209 phosphorylation: NSCTPITtPELTTPC | domain Pkinase | function: molecular association, regulation; enzymatic activity, induced | protein binding: eIF4G (induced) | PMID 10022874
- T214 phosphorylation: ITTPELTtPCGSAEY | domain Pkinase | function: molecular association, regulation; enzymatic activity, induced | protein binding: eIF4G (induced) | PMID 10022874
- T344 phosphorylation: APERGLPtPQVLQRN | function: enzymatic activity, induced | process: translation, altered; cell growth, altered | PMID 18055695
- S396 phosphorylation: GLCSMKLsPPSKSRL | function: molecular association, regulation | protein binding: ERK1 (induced) | PMID 16162500

Protein type: EC 2.7.11.1; KINASE; Kinase, protein; Protein kinase, CAMK; Protein kinase, Ser/Thr (non-receptor); Translation
UniProt: O08605
